Curated chemical-gene interactions, Comparative Toxicogenomics Database
Organism: Homo sapiens

The compound results in increased expression of mRNA:
- ALPL, TFF1, VWF (PMID 16019205)
- CYP1A2 (PMID 15672752)
- PGR (PMID 16076101)

The compound results in increased activity of protein:
- ALPL (PMID 16019205)
- ESR1 (PMID 12623674)
- ESR2 (PMID 17716812)

The compound results in decreased activity of protein:
- CYP1A1, CYP1A2, CYP3A4 (PMID 19770484)

The compound results in decreased expression of mRNA:
- CYP1A1 (PMID 32986415)
- IL6 (PMID 16019205)

The compound results in decreased expression of protein:
- ESR1 (PMID 32986415)

Interactions in context:
- [the compound binds to ESR1 protein] which results in increased activity of ALPL protein (PMID 12650720)
- Fulvestrant inhibits the reaction [[the compound binds to ESR1 protein] which results in increased activity of ALPL protein] (PMID 12650720)
- the compound inhibits the reaction [CBR1 protein results in increased metabolism of Daunorubicin] (PMID 30849340)
- the compound inhibits the reaction [CBR1 protein results in increased reduction of 2,3-hexanedione] (PMID 30849340)
- the compound analog binds to and results in increased activity of ESR1 protein (PMID 17149865)
- the compound binds to and results in increased activity of ESR1 protein (PMID 15876408, 16076101)
- benzyloxycarbonylleucyl-leucyl-leucine aldehyde inhibits the reaction [the compound results in decreased expression of ESR1 protein] (PMID 32986415)
- the compound analog binds to and results in decreased activity of ESR2 protein (PMID 17149865)
- the compound binds to and results in increased activity of ESR2 protein (PMID 16076101)

Compound: 8-prenylnaringenin (MeSH C119737)
